Caption: Coordinated spatial regulation of Start transcriptional machinery. Expression of genes at the G1/S transition is regulated by the transcription factors SBF (Swi4-Swi6), MBF (Mbp1-Swi6) and the transcriptional repressor Whi5. The four proteins Swi4, Swi6, Mbp1 and Whi5 are imported into the nucleus by the same pathway involving karyopherin Kap95 and classical NLS sequences. Swi4 and Mbp1 remains nuclear along the cell cycle. However, after Start activation Whi5 and Swi6 are exported to the cytoplasm by karyopherin Msn5, a transport that depends on the phosphorylation of the proteins. At the end of mitosis, the Cdc14 phosphatase dephoshorylates Whi5 and Swi6 to once again lead to the nuclear acumulation of the proteins.
Paper: Yeast karyopherin Kap95 is required for cell cycle progression at Start. Francisco José Taberner, et al. BMC Cell Biol. 2010;11:47-47. PMC2904269, F6
Pathway figure: Coordinated spatial regulation of Start transcriptional machinery
